Organisms with evidence: Arabidopsis thaliana col
Source: MetaCyc

Reaction steps:
1. a very-long-chain fatty acyl-CoA + NADPH + H+ => a very-long-chain fatty aldehyde + coenzyme A + NADP+ (EC 1.2.1.-)
   no enzyme is linked to this step in the database
2. a very-long-chain fatty aldehyde => a very long-chain alkane + carbon monoxide (EC 4.1.99.5)
   enzyme: fatty aldehyde decarbonylase [Arabidopsis thaliana], encoded by CER1 (At1g02205)
3. an alkane => a secondary alcohol
   enzyme: midchain alkane hydroxylase [Arabidopsis thaliana], encoded by AT1G57750 (At1g57750); located in endoplasmic reticulum membrane
4. a secondary alcohol + an oxidized unknown electron carrier => a ketone + a reduced unknown electron carrier (EC 1.1.99.-)
   no enzyme is linked to this step in the database
5. a very-long-chain fatty acyl-CoA + 2 NADPH + 2 H+ => a very-long-chain fatty alcohol + 2 NADP+ + coenzyme A (EC 1.2.1.-)
   enzyme: alcohol-forming fatty acyl-CoA reductase [Arabidopsis thaliana], encoded by CER4 (At4g33790); located in endoplasmic reticulum membrane
6. a very-long-chain fatty alcohol + a long-chain fatty acyl-CoA => a very-long-chain alcohol--long-chain acyl wax ester + coenzyme A (EC 2.3.1.75)
   enzyme: wax ester synthase, gene not recorded
   enzyme: wax ester synthase [Arabidopsis thaliana], encoded by WSD1; located in endoplasmic reticulum membrane

Genes (4): CER1, AT1G57750, CER4, WSD1

This is the pathway cuticular wax biosynthesis

Identifier: PWY-282
Pathway class: Epidermal Structures; Fatty Acid and Lipid Biosynthesis
Linked pathways: a very-long-chain fatty acyl-CoA -> very long chain fatty acid biosynthesis I
Expected taxonomic range: Viridiplantae
References: PMID 17905869, 18621978, 10330468, 16980563

Summary:
Above-ground epidermal surfaces of vascular plants are covered by a lipophilic layer known as the cuticle. Plant cuticles are composed of cutin ( cutin biosynthesis) and cuticular wax. The major components of cuticular wax are very long chain fatty acids (chain length is greater than 18 carbon) and very long chain fatty acid derived aldehydes, alkanes, secondary alcohols, ketones, primary alcohols, and wax esters. The composition of cuticular wax varies among species and even within species in different tissues and at different developmental stages.
